Organism: Mycobacterium tuberculosis (strain CDC 1551 / Oshkosh)

Sub-pathway: CoA from (R)-pantothenate
Step 1 of 5: Pantothenate kinase, gene coaA (MT1124), UniProt P9WPA6, EC 2.7.1.33
  (R)-pantothenate + ATP = (R)-4'-phosphopantothenate + ADP + H(+) [RHEA:16373]
  Location: Cytoplasm
Step 1 of 5: Type III pantothenate kinase, gene coaX (MT3706), UniProt P9WPA0, EC 2.7.1.33
  (R)-pantothenate + ATP = (R)-4'-phosphopantothenate + ADP + H(+) [RHEA:16373]
  Cofactors: NH4(+), K(+)
  Location: Cytoplasm
  Evidence for the pathway: by sequence model
Step 2 of 5: Coenzyme A biosynthesis bifunctional protein CoaBC, gene coaBC (MT1436), UniProt P9WNZ0, EC 4.1.1.36, 6.3.2.5
  N-[(R)-4-phosphopantothenoyl]-L-cysteine + H(+) = (R)-4'-phosphopantetheine + CO2 [RHEA:16793]
  (R)-4'-phosphopantothenate + L-cysteine + CTP = N-[(R)-4-phosphopantothenoyl]-L-cysteine + CMP + diphosphate + H(+) [RHEA:19397]
  Cofactors: Mg(2+), FMN
  Evidence for the pathway: by sequence model
Step 3 of 5: Coenzyme A biosynthesis bifunctional protein CoaBC, gene coaBC (MT1436), UniProt P9WNZ0, EC 4.1.1.36, 6.3.2.5
  N-[(R)-4-phosphopantothenoyl]-L-cysteine + H(+) = (R)-4'-phosphopantetheine + CO2 [RHEA:16793]
  (R)-4'-phosphopantothenate + L-cysteine + CTP = N-[(R)-4-phosphopantothenoyl]-L-cysteine + CMP + diphosphate + H(+) [RHEA:19397]
  Cofactors: Mg(2+), FMN
  Function: Catalyzes two sequential steps in the biosynthesis of coenzyme A. In the first step cysteine is conjugated to 4'-phosphopantothenate to form 4-phosphopantothenoylcysteine. In the second step the latter compound is decarboxylated to form 4'-phosphopantotheine.
  Evidence for the pathway: by sequence model
Step 4 of 5: Phosphopantetheine adenylyltransferase, gene coaD (MT3043), UniProt P9WPA4, EC 2.7.7.3
  (R)-4'-phosphopantetheine + ATP + H(+) = 3'-dephospho-CoA + diphosphate [RHEA:19801]
  Cofactors: Mg(2+)
  Location: Cytoplasm
  Evidence for the pathway: by sequence model
Step 5 of 5: Dephospho-CoA kinase, gene coaE (MT1667), UniProt P9WPA2, EC 2.7.1.24
  3'-dephospho-CoA + ATP = ADP + CoA + H(+) [RHEA:18245]
  Location: Cytoplasm
  Evidence for the pathway: by sequence model

Pathway: coenzyme A biosynthesis (cofactor biosynthesis) in Mycobacterium tuberculosis (strain CDC 1551 / Oshkosh).
